GATA4
Type: protein
Organism: Homo sapiens
Identifier: P43694
Protein name: Transcription factor GATA-4

Targets:
- GATA4 up-regulates Differentiation (phenotype) (indirect). PMID 32376282
- GATA4 increases the expression of CTNNA3 by transcriptional regulation. PMID 21598020
- GATA4 increases the expression of HAMP by transcriptional regulation (indirect). PMID 21609320
- GATA4 increases the expression of α-Catenin (protein family) by transcriptional regulation. PMID 21598020
- GATA4 represses the expression of TDO2 by transcriptional regulation. PMID 19003156